MNXR201514: D-glucose:NADP+ 6-oxidoreductase

Reaction: D-glucose + NADP(+) = 6-dehydro-D-glucose + H(+) + NADPH
Mass and charge balanced.
EC numbers: 1.1.1.432 (6-dehydroglucose reductase)

The same reaction in each source database:
- KEGG R12997 (D-glucose:NADP+ 6-oxidoreductase): D-Glucose + NADP+ <=> 6-Dehydro-D-glucose + NADPH + H+
- MetaCyc RXN-22962: D-glucopyranose + NADP+ <= 6-dehydro-D-glucopyranose + NADPH + H+
- Rhea 70779: D-glucose + NADP(+) = 6-dehydro-D-glucose + NADPH + H(+)
